yybP-ykoY regulon
Desulfovibrio desulfuricans subsp. desulfuricans str. ATCC 27774, RegPrecise 3

Regulator family: RF00080
Regulog: yybP-ykoY - Desulfovibrionales
Regulator type: RNA regulatory element
Size: 1 genes in 1 operons
Method: comparative genomics reconstruction; positions are relative to the first gene's start codon

Regulated operons:
- COG0530. Element: CTGGCTGCTACAAGG... at -147 (score 55.5). Genes: COG0530 (Ddes_0594): Sodium/calcium exchanger family protein, COG0530.
